MIR4465 (Homo sapiens): relations recorded in Comparative Toxicogenomics Database

MIR4465 is affected by cyclosporin A [PMID 27989131].